Curated chemical-gene interactions, Comparative Toxicogenomics Database
Organism: Homo sapiens

Interactions in context:
- CYP4A11 protein results in increased chemical synthesis of the compound (PMID 30259074)
- CYP4F2 protein results in increased chemical synthesis of the compound (PMID 30259074)
- CYP4F3 protein alternative form results in increased chemical synthesis of the compound (PMID 30259074)

Compound: 19-hydroxy-5,8,11,14-eicosatetraenoic acid (MeSH C055986)
